Delphinine
KEGG compound C08677

## Properties
- Formula: C33H45NO9
- Exact mass: 599.3094
- Mol weight: 599.71

## Classification
- Phytochemical compounds > Alkaloids > Alkaloids derived by amination reactions > Terpenoid alkaloids
- Natural toxins > Phytotoxins > Alkaloids > Others

## Cross-references
- CAS: 561-07-9
- PubChem: 10870
- ChEBI: 4384
- KNApSAcK: C00001633
- J-GLOBAL: J10.351I
